# GntR regulon

Organism: Vibrio vulnificus CMCP6
Source: RegPrecise 3
Regulator type: Transcription factor
Regulation mode: repressor
Size: 5 genes in 3 operons
Method: comparative genomics reconstruction; positions are relative to the first gene's start codon

Regulated operons:
Operon gntR
  Site: TAATGTTACAAGTAACATTA at -37 (score 5.7)
  gntR (VV1_1098): Gluconate utilization transcriptional regulator GntR, LacI family
Operon gntK-edd
  Sites: TTACGTTACCGGTAACATGT at -107 (score 6.1); ACATGTTACCGATAACATGA at -93 (score 6.5)
  gntK (VV1_1100): Thermoresistant gluconokinase (EC 2.7.1.12)
  edd (VV1_1099): 6-phosphogluconate dehydratase (EC 4.2.1.12)
Operon gntU-eda
  Sites: TCATGTTATCGGTAACATGT at -79 (score 6.5); ACATGTTACCGGTAACGTAA at -65 (score 6.1)
  gntU (VV1_1101): Low-affinity gluconate transporter
  eda (VV1_1102): 2-keto-3-deoxygluconate 6-phosphate aldolase (EC 4.1.2.14)

Biological process: Gluconate utilization
Effector: Gluconate
Regulator family: LacI
Regulator locus tag: VV1_1098
Regulog: GntR - Vibrionales
